Possible Homo sapiens genes, matched automatically to the figure's text: CDH1, CDH2, WNT2, FN1, P4HB, SMAD2, DDR2, COL10A1, FAP, MIR384, LEF1, SOX9, METTL3, TUG1, VSNL1

Caption: Role of COL10A1 in malignant tumors. TUG1 inhibits miR-144-3p to enhance COL10A1 transcription, while miR-384 and extracellular vesicle-contained miR-101-3p suppress COL10A1 transcription. COL10A1, via the TGF-β1/SMAD, FAK, MAPK and Wnt2 signaling pathways, and targeted action against P4HB, promotes tumor cell proliferation. Additionally, COL10A1 promotes METTL3 expression, which upregulates the methylation of COL10A1 itself, thereby further facilitating tumorigenesis. The figure was generated using Figdraw. COL10A1, collagen type X α1 chain; DDR2, discoidin domain receptor tyrosine kinase 2; EMT, epithelial-mesenchymal transition; FAK, focal adhesion kinase; FAP, fibroblast activation protein; FN1, fibronectin 1; LEF1, lymphoid enhancer binding factor 1; METTL3, methyltransferase-like 3; miR, microRNA; P4HB, prolyl 4-hydroxylase subunit β; TUG1, taurine upregulated gene 1; VSNL1, visinin-like protein 1
Paper: Oncogenic mechanisms of COL10A1 in cancer and clinical challenges (Review). Qiang Yi, et al. Oncol Rep. 2024 Dec;52(6). PMC11487528, F4
Pathway figure: COL10A1 in malignant tumors
